Organism: Bos taurus
Type: enzyme
General function: Involved in receptor activity

Associated metabolites
Folic acid

Protein: Folate receptor 2 (Fetal) (gene FOLR2, UniProt Q0VCN9, BMDBP01959)